MNXR136348: fatty-acid--CoA ligase (anteiso-C15:0)

Reaction: diphosphate (MNXM11) + AMP (MNXM728294) + Anteiso-C15:0 CoA (MNXM8304) = ATP (MNXM3) + fa4 (MNXM4586) + CoA (MNXM727276)
Not balanced or not checked.
Compounds:
- diphosphate (MNXM11; chebi:33019), HO7P2, charge -3, SMILES [H]OP(=O)([O-])OP(=O)([O-])[O-]
- AMP (MNXM728294; chebi:456215), C10H12N5O7P, charge -2, SMILES NC1=NC=NC2=C1N=CN2[C@@H]1O[C@H](COP(=O)([O-])[O-])[C@@H](O)[C@H]1O
- Anteiso-C15:0 CoA (MNXM8304; seedM:cpd15805)
- ATP (MNXM3; chebi:30616), C10H12N5O13P3, charge -4, SMILES NC1=NC=NC2=C1N=CN2[C@@H]1O[C@H](COP(=O)([O-])OP(=O)([O-])OP(=O)([O-])[O-])[C@@H](O)[C@H]1O
- fa4 (MNXM4586; seedM:cpd11438)
- CoA (MNXM727276; chebi:57287), C21H32N7O16P3S, charge -4, SMILES CC(C)(COP(=O)([O-])OP(=O)([O-])OC[C@H]1O[C@@H](N2C=NC3=C2N=CN=C3N)[C@H](O)[C@@H]1OP(=O)([O-])[O-])[C@@H](O)C(=O)NCCC(=O)NCCS
EC numbers: 6.2.1.3 (long-chain-fatty-acid--CoA ligase)

The same reaction in each source database:
- ModelSEED rxn10405 (fatty-acid--CoA ligase (anteiso-C15:0); FACOAL150(anteiso)): ATP + CoA + fa4 = PPi + AMP + Anteiso-C15:0 CoA
